Organism: Homo sapiens
EC: 2.7.7.4; 2.7.1.25

Function:
Bifunctional enzyme with both ATP sulfurylase and APS kinase activity, which mediates two steps in the sulfate activation pathway. The first step is the transfer of a sulfate group to ATP to yield adenosine 5'-phosphosulfate (APS), and the second step is the transfer of a phosphate group from ATP to APS yielding 3'-phosphoadenylylsulfate (PAPS: activated sulfate donor used by sulfotransferase). In mammals, PAPS is the sole source of sulfate; APS appears to be only an intermediate in the sulfate-activation pathway. Also involved in the biosynthesis of sulfated L-selectin ligands in endothelial cells.

Reactions catalysed:
Adenosine triphosphate + Selenic acid => Adenylylselenate + Pyrophosphate
Adenosine triphosphate + Adenylylselenate => 3-Phosphoadenylylselenate + Adenosine diphosphate

Enzyme or complex: Bifunctional 3'-phosphoadenosine 5'-phosphosulfate synthase 1 (PAPSS1, UniProt O43252)